pawr (ZFIN:ZDB-GENE-041010-108)
GO-CAM causal activity model. Organism: Danio rerio.

Annotated activities:
- pawr acts causally upstream of or within regulation of vascular permeability [genetic interaction: PMID 21282189]